ACAD10 (Homo sapiens): relations recorded in Recon X
The pairs below are inferred automatically from reactions and complexes. Any citations are for those, not for the pair itself.

ACAD10 catalyses a step that follows the step catalysed by ACAA2 [PMID 2565344, 3035565, 7698750, 8276399, 9469587, 9819701 and 6 more]; ACADL [PMID 1047780, 2565344, 3035565, 7698750, 8276399, 8973539 and 8 more]; ACADM [PMID 1047780, 2565344, 3035565, 7698750, 8276399, 8973539 and 9 more]; ACADS [PMID 2565344, 3035565, 7698750, 8276399, 12359132, 12359260 and 1 more]; ACADSB [PMID 1047780, 2565344, 3035565, 7698750, 8276399, 8973539 and 7 more]; ACAT1 [PMID 676035, 2565344, 3035565, 7698750, 8276399, 12359132 and 2 more]; ACOT2 [PMID 2565344, 3035565, 7698750, 8276399, 11013297, 12359132 and 2 more]; ACOT7 [PMID 2565344, 3035565, 7698750, 8276399, 11013297, 12359132 and 2 more]; ACOX1 [PMID 1047780, 2565344, 3035565, 7698750, 8276399, 8973539 and 6 more]; ACSM1 [PMID 2565344, 3297476, 11470804]; ACSS1 [PMID 2565344, 3035565, 7698750, 8276399, 11150295, 12359132 and 2 more]; ALDH6A1 [PMID 1527093, 2565344, 3035565, 7698750, 8276399, 10947204 and 3 more]; CPT2 [PMID 2565344]; CRAT [PMID 2565344, 3035565, 3759988, 7698750, 8276399, 11257506 and 3 more]; ECHS1 [PMID 2565344, 3035565, 7698750, 8276399, 12359132, 12359260 and 3 more]; ETFA [PMID 2565344, 3035565, 3170610, 7601336, 7698750, 8276399 and 3 more]; ETFB [PMID 2565344, 3035565, 3170610, 7601336, 7698750, 8276399 and 3 more]; HADH [PMID 2565344, 3035565, 7698750, 8276399, 12359132, 12359260 and 3 more]; HADHB [PMID 2565344, 3035565, 7698750, 8276399, 9469587, 9819701 and 4 more]; MLYCD [PMID 2565344, 3035565, 7698750, 8276399, 12123667, 12359132 and 3 more]; SCP2 [PMID 2565344, 3035565, 7698750, 8276399, 10706581, 12359132 and 2 more]; SDHA [PMID 2565344, 3035565, 6945861, 7698750, 8276399, 12359132 and 2 more]; SDHB [PMID 2565344, 3035565, 6945861, 7698750, 8276399, 12359132 and 2 more]; SDHC [PMID 2565344, 3035565, 6945861, 7698750, 8276399, 12359132 and 2 more]; SDHD [PMID 2565344, 3035565, 6945861, 7698750, 8276399, 12359132 and 2 more].
ACAD10 catalyses a step that precedes the step catalysed by AUH [PMID 2565344, 3035565, 7558027, 7698750, 8276399, 8824301 and 4 more]; ECHDC2 [PMID 2565344, 7558027, 9073515]; ECHS1 [PMID 2565344, 3035565, 7558027, 7698750, 8276399, 8824301 and 4 more]; ENTPD1 [PMID 2565344, 3081514]; ENTPD3 [PMID 2565344, 3081514]; ENTPD8 [PMID 2565344, 3081514]; HADHB [PMID 2565344, 3035565, 7558027, 7698750, 8276399, 8824301 and 4 more].
ACAD10 controls consumption of FAD [PMID 2565344, 3035565, 7698750, 8276399, 12359132, 12359260 and 1 more]; butyryl-CoA(4-) [PMID 2565344]; propionyl-CoA(4-) [PMID 2565344, 3035565, 7698750, 8276399, 12359132, 12359260 and 1 more].
ACAD10 controls production of acryloyl-CoA(4-) [PMID 2565344, 3035565, 7698750, 8276399, 12359132, 12359260 and 1 more]; crotonoyl-CoA(4-) [PMID 2565344].